A KEGG ortholog group

## Functional classification
  KEGG Orthology (KO) > Not Included in Pathway or Brite > Unclassified: signaling and cellular processes > Signaling proteins

This ortholog is T-lymphoma invasion and metastasis-inducing protein 2.
KEGG ortholog K16847
Symbol: TIAM2

## Genes in model organisms
  Homo sapiens (human): TIAM2
  Mus musculus (house mouse): Tiam2
  Rattus norvegicus (rat): Tiam2
  Danio rerio (zebrafish): tiam2a

## References
  Chiu CY et al. Cloning and characterization of T-cell lymphoma invasion and metastasis 2 (TIAM2), a novel guanine nucleotide exchange factor related to TIAM1. Genomics 61:66-73 (1999) doi:10.1006/geno.1999.5936
